Charged-ARG-tRNAs (cpd26689) in ModelSEED biochemistry

formula C34H48N15O22P3R, charge -1; SMILES *OP(=O)([O-])OC[C@H]1O[C@@H](n2ccc(N)nc2=O)[C@H](O)[C@@H]1OP(=O)([O-])OC[C@H]1O[C@@H](n2ccc(N)nc2=O)[C@H](O)[C@@H]1OP(=O)([O-])OC[C@H]1O[C@@H](n2cnc3c(N)ncnc32)[C@H](OC(=O)[C@@H]([NH3+])CCC[NH+]=C(N)N)[C@@H]1O

Synonyms: an L-arginyl-[tRNAArg]

MetaCyc Charged-ARG-tRNAs

Formed in:
- ATP + L-Arginine + ARG-tRNAs <=> PPi + AMP + H+ + Charged-ARG-tRNAs (rxn19182, EC 6.1.1.19)
Consumed in:
- Charged-ARG-tRNAs + General-Protein-Substrates <=> ARG-tRNAs + Protein-L-Arginines (rxn19183, EC 2.3.2.8)
- Charged-ARG-tRNAs + General-Protein-Substrates <=> ARG-tRNAs + Protein-N-terminal-L-Arginine (rxn40949, EC 2.3.2.8)
- Charged-ARG-tRNAs + N-terminal-L-cysteine-sulfinate <=> ARG-tRNAs + L-arginyl-3-sulfino-L-alaninyl-Peptides (rxn43081)
- Charged-ARG-tRNAs + N-terminal-L-cysteine-sulfonate <=> ARG-tRNAs + L-arginyl-3-sulfo-L-alaninyl-Peptides (rxn44922)
- Charged-ARG-tRNAs + L-Glutamyl-Peptides <=> H+ + ARG-tRNAs (rxn45105)
- Charged-ARG-tRNAs + Proteins-With-N-Terminal-Asp <=> ARG-tRNAs + L-arginyl-L-aspartyl-Peptides (rxn46797)